Automatic matches of the figure's words to Homo sapiens gene names (unchecked): EPO, STAM, PIM1

Caption: Significantly differentially expressed genes identified by KEGG that are involved in the Jak-STAT signaling pathway. Red boxes indicate upregulated DEGs; Green boxes represented downregulated DEGs; Blue boxes show no changes in expression. (For interpretation of colors used in this figure, please refer to the web version of this article).
Paper: Transcriptome Analysis of Epithelioma Papulosum Cyprini Cells Infected by Reovirus Isolated from Allogynogenetic Silver Crucian Carp. Cui-Yu Ba, et al. Viruses. 2018 Mar;10(3):135. PMC5869528, Figure 11
Pathway figure: Jak-STAT signaling pathway
